Complex: Ilf2-Ilf3-Khdrbs1-Ncoa5-Ppp1a-Rbmx-Ylpm1 complex
Organism: Rattus norvegicus
Source: CORUM 5.0

Subunits:
1. Ilf2
2. Ilf3
3. Khdrbs1
4. Ncoa5
5. Ppp1ca
6. Rbmx
7. Ylpm1